MNXR115019: 2-acylglycerol O-acyltransferase

Reaction: CoA (MNXM727276) + a 1,2-diglyceride (MNXM96050) = an acyl-CoA (MNXM729253) + 2-Acylglycerol (MNXM734331)
Not balanced or not checked.
EC numbers: 2.3.1.22 (2-acylglycerol O-acyltransferase)

The same reaction in each source database:
- MetaCyc 2-ACYLGLYCEROL-O-ACYLTRANSFERASE-RXN: an acyl-CoA + a 2-acylglycerol => a 1,2-diglyceride + coenzyme A
